Pathway figure: Mechanistic insights into the non-lipid cardiovascular effects  of PCSK9
Paper: Endothelial Cell-Derived PCSK9 in Atherosclerosis: Pathophysiological Roles and Therapeutic Perspectives. Pei Wang, et al. Rev Cardiovasc Med. 2025 Oct;26(10). PMC12593728, F1

Caption: Mechanistic insights into the non-lipid cardiovascular effects of PCSK9. This schematic depicts the multifaceted roles of PCSK9 in the pathogenesis of CVD, extending beyond its canonical involvement in lipid regulation. PCSK9 has been shown to promote endothelial inflammation and apoptosis in response to oxidized LDL (ox-LDL), enhance ROS generation via NADPH oxidase activation, facilitate platelet activation through CD36-mediated ox-LDL uptake and downstream signaling pathways (e.g., Src/MAPK), and contribute to concentric cardiac remodeling. These mechanisms highlight PCSK9 as a pleiotropic modulator in the progression of CVD. PCSK9, proprotein convertase subtilisin/kexin type 9; CVD, cardiovascular disease; ROS, reactive oxygen species; NADPH, nicotinamide adenine dinucleotide phosphate; Src/MAPK, sarcoma/mitogen-activated protein kinase. The figure was created with BioRender
